RHEA:35383: precorrin-6B + S-adenosyl-L-methionine = precorrin-7 + S-adenosyl-L-homocysteine + CO2 + H(+)

Left side:
- precorrin-6B [precorrin-6Y(6−)]: CHEBI:58532; formula C44H50N4O16, charge -6; SMILES C[C@@]1(CC(=O)[O-])C2=NC(=C1CCC(=O)[O-])C[C@]1(C)[NH2+]/C(=C\C3=N[C@H]([C@H](CC(=O)[O-])[C@@]3(C)CCC(=O)[O-])[C@]3(C)[NH2+]/C(=C\2)[C@@H](CCC(=O)[O-])[C@]3(C)CC(=O)[O-])C(CCC(=O)[O-])=C1CC(=O)[O-]
- S-adenosyl-L-methionine [S-adenosyl-L-methionine zwitterion]: CHEBI:59789; formula C15H23N6O5S, charge 1; SMILES C[S+](CC[C@H]([NH3+])C(=O)[O-])C[C@H]1O[C@@H](n2cnc3c(N)ncnc32)[C@H](O)[C@@H]1O
Right side:
- precorrin-7 [precorrin-7(6−)]: CHEBI:71490; formula C44H52N4O14, charge -6; SMILES CC1=C(CCC(=O)[O-])C2=N[C@@]1(C)CC1=C(CCC(=O)[O-])[C@](C)(CC(=O)[O-])C(=[NH+]1)/C=C1\N[C@@](C)([C@@H]3N=C(C2C)[C@](C)(CCC(=O)[O-])[C@H]3CC(=O)[O-])[C@@](C)(CC(=O)[O-])[C@@H]1CCC(=O)[O-]
- S-adenosyl-L-homocysteine [S-adenosyl-L-homocysteine zwitterion]: CHEBI:57856; formula C14H20N6O5S, charge 0; SMILES Nc1ncnc2c1ncn2[C@@H]1O[C@H](CSCC[C@H]([NH3+])C(=O)[O-])[C@@H](O)[C@H]1O
- CO2 [carbon dioxide]: CHEBI:16526; formula CO2, charge 0; SMILES O=C=O
- H(+) [hydron]: CHEBI:15378; formula H, charge 1; SMILES [H+]
Reaction SMILES (left to right): C[C@@]1(CC(=O)[O-])C2=NC(=C1CCC(=O)[O-])C[C@]1(C)[NH2+]/C(=C\C3=N[C@H]([C@H](CC(=O)[O-])[C@@]3(C)CCC(=O)[O-])[C@]3(C)[NH2+]/C(=C\2)[C@@H](CCC(=O)[O-])[C@]3(C)CC(=O)[O-])C(CCC(=O)[O-])=C1CC(=O)[O-].C[S+](CC[C@H]([NH3+])C(=O)[O-])C[C@H]1O[C@@H](N2C=NC3=C2N=CN=C3N)[C@H](O)[C@@H]1O>>[H][C@]12N=C(C(C)C3=N[C@@](C)(CC4=C(CCC(=O)[O-])[C@](C)(CC(=O)[O-])C(=[NH+]4)/C=C4\N[C@]1(C)[C@@](C)(CC(=O)[O-])[C@@H]4CCC(=O)[O-])C(C)=C3CCC(=O)[O-])[C@](C)(CCC(=O)[O-])[C@H]2CC(=O)[O-].NC1=NC=NC2=C1N=CN2[C@@H]1O[C@H](CSCC[C@H]([NH3+])C(=O)[O-])[C@@H](O)[C@H]1O.O=C=O.[H+]
Status: approved, chemically balanced.
Cross-references: MetaCyc RXN-13824
Comment: RHEA:35383 part of RHEA:17477

Literature: PMID:23042036
